DYNLT3: innate immunity interactions
Curated in InnateDB. Organism: Homo sapiens.

- EZH2 interacts with DYNLT3 (physical association). anti bait coimmunoprecipitation, epithelial cell, prostate gland, PMID 24457600; affinity chromatography technology, PMID 24457600